Phenylephrine
Mytilus galloprovincialis, Comparative Toxicogenomics Database, MeSH D010656

Phenylephrine results in increased activity of protein:
- PKM (PMID 15073199)

Interactions in context:
- Phenylephrine promotes the reaction [Cadmium results in increased activity of PKM protein] (PMID 15073199)
